Troleandomycin
organism not stated, Comparative Toxicogenomics Database, MeSH D014217

Troleandomycin results in decreased activity of protein:
- CYP3A2 (PMID 15799453)
- CYP3A4 (PMID 10828259)
- CYP3A7 (PMID 17207564)

Troleandomycin results in decreased activity of:
- CYP3A4, CYP3A5 (PMID 10910959)

Troleandomycin results in decreased expression of:
- CYP3A2 (PMID 15890479)
